INHA: innate immunity interactions
Curated in InnateDB. Organism: Homo sapiens.

INHA interacts with Tgfb3 (physical association). cross-linking study, gonadotrophic cell, PMID 12456797